Automatic matches of the figure's words to Homo sapiens gene names (unchecked): FOXO4, FOXO3, AKT3, AKT1, FOXO1, FOXO6, AKT2, BCL2L11

Paper: Inhibition of FOXO3a/BIM signaling pathway contributes to the protective effect of salvianolic acid A against cerebral ischemia/reperfusion injury. Junke Song, et al. Acta Pharm Sin B. 2019 May;9(3):505-515. PMC6543034
Pathway figure: Inhibition of FOXO3a/BIM signaling pathway contributes to the protective effect of salvianolic acid A against cerebral ischemia/reperfusion injury
